Organism: Paraburkholderia phymatum (strain DSM 17167 / CIP 108236 / LMG 21445 / STM815) (Burkholderia phymatum)

Sub-pathway: chorismate from D-erythrose 4-phosphate and phosphoenolpyruvate
Step 6 of 7: 3-phosphoshikimate 1-carboxyvinyltransferase, gene aroA (Bphy_0744), UniProt B2JF04, EC 2.5.1.19
  3-phosphoshikimate + phosphoenolpyruvate => 5-O-(1-carboxyvinyl)-3-phosphoshikimate + phosphate [RHEA:21256]
  Location: Cytoplasm
  Evidence for the pathway: by sequence model
Step 7 of 7: Chorismate synthase, gene aroC (Bphy_1569), UniProt B2JK28, EC 4.2.3.5
  5-O-(1-carboxyvinyl)-3-phosphoshikimate = chorismate + phosphate [RHEA:21020]
  Cofactors: FMNH2
  Evidence for the pathway: by sequence model

Pathway: chorismate biosynthesis (metabolic intermediate biosynthesis) in Paraburkholderia phymatum (strain DSM 17167 / CIP 108236 / LMG 21445 / STM815) (Burkholderia phymatum).
